Map building and visualisation
The SjD Map: an interactive pathway tour into Sjögren’s disease signalling mechanisms. Sacha E Silva-Saffar, et al. NPJ Syst Biol Appl. 2026;12(NA). PMC13230593, F3

A Representation of the IFN signalling pathway in classical scientific articles (left) vs. its depiction in a standardised disease map format (right). This figure was drawn with images from Servier Medical Art (Servier). B Overview of the SjD Map. The map’s layout follows the organisation of a cell, from extracellular ligands to distinct cellular phenotypes

Text mining of the figure suggests these Homo sapiens genes: JAK1, TYK2, STAT1, STAT2, IRF9, JAK2
